Mdga1: innate immunity interactions
Curated in InnateDB. Organism: Mus musculus.

Mdga1 interacts with Tal1 (physical association; Mdga1 dna). chromatin immunoprecipitation assay, hematopoietic progenitor cell, hematopoietic cell line, PMID 19346495